1-Acyl-sn-glycero-3-phosphoglycerol hexadec-9-enoyl (cpd15322) in ModelSEED biochemistry

formula C22H42O9P, charge -1, mass 481.0

BiGG 1agpg161

Formed in:
- H2O + Phosphatidylglycerol dihexadec-9-enoyl <=> H+ + hexadecenoate + 1-Acyl-sn-glycero-3-phosphoglycerol hexadec-9-enoyl (rxn09162, EC 3.1.1.4)
Consumed in:
- H2O + 1-Acyl-sn-glycero-3-phosphoglycerol hexadec-9-enoyl <=> H+ + Glycerophosphoglycerol + hexadecenoate (rxn08814, EC 3.1.1.5)